Caption: Schematic diagram illustrates and the mechanism b) underlying the inhibition of A549 cells by SiO2@LDH‐VP16. c) SiO2@LDH‐VP16 has effect of anti‐angiogenesis c) and can subsequently inhibit the PI3K‐AKT and FAK‐Paxillin pathway. a) The brief progress of synthesis is also introduced.
Paper: Anti‐Metastatic and Anti‐Angiogenic Activities of Core–Shell SiO2@LDH Loaded with Etoposide in Non‐Small Cell Lung Cancer. Yanjing Zhu, et al. Adv Sci (Weinh). 2016 Nov;3(11):1600229. PMC5102674, F9
Pathway figure: Schematic diagram illustrates and the mechanism b) underlying the inhibition of A549 cells by SiO2@LDH‐VP16
